mivebresib
Homo sapiens, Comparative Toxicogenomics Database, MeSH C000621792

Mivebresib results in decreased expression of mRNA:
- AGXT, AIFM3, AKR1D1, ALDH8A1, APOL3, BCAS1, C8A, C9orf152, CASC19, CCDC154, CLDN2, CPB2, CSMD1, CYP8B1, DNAH17, DRC7, ENG, EPO, EVA1A-AS, FAM181A, FAM222A-AS1, FOXP2, FOXP4-AS1, FRMPD2, FUT6, FYB1, GDPD3, GGT1, GPAM, GPD1, GRAMD1B, GRAP, HAGLR, HAVCR1, HECW2-AS1, HISLA, HNF1A-AS1, HNF4A-AS1, HS1BP3-IT1, IL1RN, INHA, INHBE, ITGA10, ITIH1, KLRK1-AS1, KRTAP3-1, LAT2, LCP1, LEAP2, LGALS2, LIF, LINC00242, LINC00261, LINC01348, LINC01819, LINC01948, LINC02119, LINC02348, LINC02413, LINC02481, LINC02535, LINC02675, LINC03064, LNCAROD, LY6D, MAB21L3, MAB21L4, MIR3142HG, MLKL, MSI1, NAGS, NFE2, NPSR1-AS1, NR1H4, PAK1, PART1, PCAT2, PCYT1B, PDE3A, PDPK2P, PLCH2, POU2AF1, PPP2R2C, PRKCH, PRR7-AS1, PSMB10, PSMB8, REDIC1, RHBDL2, RHOJ, RIPPLY3, RPS8P4, SCAT1, SECTM1, SLC17A2, SLC22A11, SLC38A11, SLC6A9, SRRM3, SSTR5-AS1, TAT, TBX4, TMEM229B, TMEM74B, TMPRSS3, TRIM22, TRIM50, TSC22D3, TSPAN1, TSPAN32, TTBK1, TUBB1, TUSC8, UGT2B4, UICLM, UNC93A, VAV3 (PMID 35486664)
- BCL2, BCL2L1, CDK6, MYC (PMID 30647404)
- IGF2BP1, MYCN (PMID 37246217)

Mivebresib results in increased expression of mRNA:
- ABCA5, ABLIM2, ARRDC4, CAPN5, CCNT2-AS1, CEP83-DT, CHKB-DT, CPB2-AS1, CRISPLD2, CYP7B1, DACT3, DHRS2, DNAAF3, DPY19L2P2, DPYSL3, DSEL, EFNB2, EFR3B, FAM171B, FOS, G6PD, GEMIN8P4, H3P31, HAP1, HMGN1P8, IDUA, INA, KCNC3, KIAA0513, LINC00910, LINC01647, LINC02809, MAFA, MAP1A, MIR210HG, MIR5087, MTUS1-DT, NDUFA6-DT, NEAT1, NPIPA5, PAG1, PHOSPHO1, PLIN5, PPM1J, PRKAR2B, RAB6B, RIMS4, RNA5SP221, RNU1-2, RNU6-890P, RNVU1-2, RNVU1-3, RNVU1-30, SESN3, SIPA1L2, SLC25A2, SLC35F1, SLFN5, SLIT2, SMPD3, TANC2, TENT5B, TENT5C, TEX14, TLL2, TMEM175, TXNIP, VWA5B2, WDR35-DT, YPEL1, ZC3H10, ZC3H6, ZNF117, ZNF567-DT, ZNF837 (PMID 35486664)
- CDKN1A, HEXIM1 (PMID 30647404)

Mivebresib results in decreased expression of protein:
- ARID1A, AURKB, BAP1, BCL2, CCNB1, CCND1, CDC25C, CDK1, CDK6, CHEK1, EIF4G1, FOXM1, MCL1, MYC, PLK1, PTEN, STAT5A, WEE1 (PMID 30647404)
- IGF2BP1, MYCN (PMID 37246217)

Mivebresib results in decreased phosphorylation of protein:
- AKT1S1, EIF4E, EIF4EBP1, HSPB1, MAPK1, MAPK3, MTOR, RPS6, RPS6KB1 (PMID 30647404)

Mivebresib results in increased expression of protein:
- BCL2L11, BRD4, CDKN1A, CDKN1B, CDKN2A, H2AX, HEXIM1, SOD1 (PMID 30647404)

Mivebresib results in increased cleavage of protein:
- CASP3, CASP7, PARP1 (PMID 30647404)

Mivebresib affects the folding of protein:
- BAK1, BAX (PMID 30647404)

Mivebresib results in increased phosphorylation of protein:
- CHEK2, PIK3CA (PMID 30647404)

Interactions in context:
- [mivebresib co-treated with venetoclax] results in decreased expression of BCL2 protein (PMID 30647404)
- [mivebresib co-treated with venetoclax] results in decreased expression of BCL2L1 protein (PMID 30647404)
- [A-1210477 co-treated with mivebresib] results in increased expression of BCL2L11 protein (PMID 30647404)
- [mivebresib co-treated with venetoclax] results in decreased expression of CDK6 protein (PMID 30647404)
- [A-1210477 co-treated with mivebresib] results in increased expression of CDKN1A protein (PMID 30647404)
- IGF2BP1 protein affects the susceptibility to mivebresib (PMID 37246217)
- [mivebresib co-treated with venetoclax] results in decreased expression of MCL1 protein (PMID 30647404)
- [A-1210477 co-treated with mivebresib] results in decreased expression of MYC protein (PMID 30647404)
- [mivebresib co-treated with venetoclax] results in decreased expression of MYC protein (PMID 30647404)
- [A-1210477 co-treated with mivebresib] results in increased cleavage of PARP1 protein (PMID 30647404)
- [mivebresib co-treated with venetoclax] results in increased cleavage of PARP1 protein (PMID 30647404)
- mivebresib results in decreased expression of and results in decreased phosphorylation of RB1 protein (PMID 30647404)

Effects on cell and tissue processes:
- A-1210477 promotes the reaction [mivebresib results in increased apoptotic process], in Blood, Cell Line, Tumor (PMID 30647404)
- mivebresib promotes the reaction [A-1210477 results in increased apoptotic process], in Blood, Cell Line, Tumor (PMID 30647404)
- mivebresib promotes the reaction [venetoclax results in increased apoptotic process], in Blood, Cell Line, Tumor (PMID 30647404)
- mivebresib results in increased apoptotic process, in Blood, Cell Line, Tumor (PMID 30647404)
- venetoclax promotes the reaction [mivebresib results in increased apoptotic process], in Blood, Cell Line, Tumor (PMID 30647404)
- [venetoclax co-treated with mivebresib] results in increased cell death, in Blood, Cell Line, Tumor (PMID 30647404)
- A-1210477 promotes the reaction [mivebresib results in decreased cellular metabolic process], in Erythroid Precursor Cells, Tumor Cells, Cultured (PMID 30647404)
- IGF2BP1 protein affects the reaction [mivebresib results in decreased cellular metabolic process], in Neurons, Cell Line, Tumor (PMID 37246217)
- mivebresib promotes the reaction [A-1210477 results in decreased cellular metabolic process], in Erythroid Precursor Cells, Tumor Cells, Cultured (PMID 30647404)
- mivebresib promotes the reaction [venetoclax results in decreased cellular metabolic process], in Erythroid Precursor Cells, Tumor Cells, Cultured (PMID 30647404)
- mivebresib results in decreased cellular metabolic process, in Hep G2 Cells (PMID 35486664)
- mivebresib results in decreased cellular metabolic process, in Neurons, Cell Line, Tumor (PMID 37246217)
- mivebresib results in decreased cellular metabolic process, in Erythroid Precursor Cells, Tumor Cells, Cultured (PMID 30647404)
- venetoclax promotes the reaction [mivebresib results in decreased cellular metabolic process], in Erythroid Precursor Cells, Tumor Cells, Cultured (PMID 30647404)
